iEcDH1_1363: Glycolysis / Gluconeogenesis
Organism: Escherichia coli DH1
22 reactions and 33 genes.
The model file names no subsystems; reactions are grouped by the subsystem or pathway that their identifiers have in BiGG, VMH, KEGG or MetaCyc, so a group may be only a fragment of its pathway.

reaction | equation | compartment | EC | gene rule | PMID
ENO: Enolase | D-Glycerate 2-phosphate ⇌ H2O + Phosphoenolpyruvate | cytosol | 4.2.1.11 | EcDH1_0909 | -
PYK: Pyruvate kinase | ADP + H+ + Phosphoenolpyruvate → ATP + Pyruvate | cytosol | 2.7.1.40 | EcDH1_1786 or EcDH1_1966 | -
PDH: Pyruvate dehydrogenase | CoA + NAD+ + Pyruvate → Acetyl-CoA + CO2 + NADH | cytosol | 1.8.1.4, 1.2.1.51, 1.2.4.1, 2.3.1.12 | EcDH1_3488 and EcDH1_3487 and EcDH1_3486 | -
PPS: Phosphoenolpyruvate synthase | ATP + H2O + Pyruvate → AMP + 2 H+ + Phosphoenolpyruvate + Phosphate | cytosol | 2.7.9.2 | EcDH1_1940 | -
G1PPpp: Glucose-1-phosphatase | D-Glucose 1-phosphate + H2O → D-Glucose + Phosphate | periplasm | 3.1.3.10 | EcDH1_2640 | -
PGM: Phosphoglycerate mutase | D-Glycerate 2-phosphate ⇌ 3-Phospho-D-glycerate | cytosol | 5.4.2.1, 5.4.2.11, 5.4.2.12 | EcDH1_0093 or EcDH1_3602 or EcDH1_2887 | -
PGK: Phosphoglycerate kinase | 3-Phospho-D-glycerate + ATP ⇌ 3-Phospho-D-glyceroyl phosphate + ADP | cytosol | 2.7.2.3 | EcDH1_0767 | -
GAPD: Glyceraldehyde-3-phosphate dehydrogenase | Glyceraldehyde 3-phosphate + NAD+ + Phosphate ⇌ 3-Phospho-D-glyceroyl phosphate + H+ + NADH | cytosol | 1.2.1.12, 1.2.1.59 | EcDH1_1863 | -
F6PA: Fructose 6-phosphate aldolase | D-Fructose 6-phosphate ⇌ Dihydroxyacetone + Glyceraldehyde 3-phosphate | cytosol | 4.1.2 | EcDH1_2817 or EcDH1_4039 | -
FBA: Fructose-bisphosphate aldolase | D-Fructose 1,6-bisphosphate ⇌ Dihydroxyacetone phosphate + Glyceraldehyde 3-phosphate | cytosol | 4.1.2.13 | EcDH1_1560 or EcDH1_1869 or EcDH1_0768 | -
TPI: Triose-phosphate isomerase | Dihydroxyacetone phosphate ⇌ Glyceraldehyde 3-phosphate | cytosol | 5.3.1.1 | EcDH1_4066 | -
FBP: Fructose-bisphosphatase | D-Fructose 1,6-bisphosphate + H2O → D-Fructose 6-phosphate + Phosphate | cytosol | 3.1.3.11 | EcDH1_4060 or EcDH1_3762 or EcDH1_0763 | -
PFK: Phosphofructokinase | ATP + D-Fructose 6-phosphate → ADP + D-Fructose 1,6-bisphosphate + H+ | cytosol | 2.7.1.11 | EcDH1_4069 or EcDH1_1919 | -
PGI: Glucose-6-phosphate isomerase | D-Glucose 6-phosphate ⇌ D-Fructose 6-phosphate | cytosol | 5.3.1.9 | EcDH1_3972 | -
G6PP: Glucose-6-phosphate phosphatase | D-Glucose 6-phosphate + H2O → D-Glucose + Phosphate | cytosol | 3.1.3.9, 3.1.3.58 | EcDH1_2820 | -
HEX1: Hexokinase (D-glucose:ATP) | ATP + D-Glucose → ADP + D-Glucose 6-phosphate + H+ | cytosol | 2.7.1.1, 2.7.1.2 | EcDH1_1269 | -
GLCP: Glycogen phosphorylase | Glycogen + Phosphate → D-Glucose 1-phosphate | cytosol | - | EcDH1_0286 or EcDH1_0296 | -
GLGC: Glucose-1-phosphate adenylyltransferase | ATP + D-Glucose 1-phosphate + H+ → ADPglucose + Diphosphate | cytosol | 2.7.7.27 | EcDH1_0284 | -
GLCS1: Glycogen synthase (ADPGlc) | ADPglucose → ADP + Glycogen + H+ | cytosol | 2.4.1.21 | EcDH1_0285 | -
GLBRAN2: 1,4-alpha-glucan branching enzyme (glycogen -> bglycogen) | Glycogen → Branching glycogen | cytosol | 2.4.1.18 | EcDH1_0282 | -
GLCP2: Glycogen phosphorylase | Branching glycogen + Phosphate → D-Glucose 1-phosphate | cytosol | 2.4.1.1 | EcDH1_0296 or EcDH1_0286 | -
GLDBRAN2: Glycogen debranching enzyme (bglycogen -> glycogen) | Branching glycogen → Glycogen | cytosol | 2.4.1.18 | EcDH1_0283 | -